FOXF2: innate immunity interactions
Curated in InnateDB. Organism: Homo sapiens.

EGR1 interacts with FOXF2 (physical association; FOXF2 dna). chromatin immunoprecipitation assay, lymphocyte, chronic myeloid leukemia cell line, PMID 20690147